MNXR168104: reaction in the MetaNetX namespace

Reaction: NADH + pregn-4-ene-3,11,20,21-tetraone + H(+) = 11-dehydrocorticosterone + NAD(+)
Mass and charge balanced.
Compounds:
- NADH (MNXM10; chebi:57945), C21H27N7O14P2, charge -2, SMILES NC(=O)C1=CN([C@@H]2O[C@H](COP(=O)([O-])OP(=O)([O-])OC[C@H]3O[C@@H](N4C=NC5=C4N=CN=C5N)[C@H](O)[C@@H]3O)[C@@H](O)[C@H]2O)C=CC1
- pregn-4-ene-3,11,20,21-tetraone (MNXM147293; chebi:78601), C21H26O4, charge 0, SMILES C[C@]12CC(=O)[C@H]3[C@@H](CCC4=CC(=O)CC[C@@]43C)[C@@H]1CC[C@@H]2C(=O)C=O
- H(+) (MNXM1; mnx:PROTON), H, charge 1, SMILES [H+]
- 11-dehydrocorticosterone (MNXM733370; chebi:78600), C21H28O4, charge 0, SMILES C[C@]12CC(=O)[C@H]3[C@@H](CCC4=CC(=O)CC[C@@]43C)[C@@H]1CC[C@@H]2C(=O)CO
- NAD(+) (MNXM8; chebi:57540), C21H26N7O14P2, charge -1, SMILES NC(=O)C1=CC=C[N+]([C@@H]2O[C@H](COP(=O)([O-])OP(=O)([O-])OC[C@H]3O[C@@H](N4C=NC5=C4N=CN=C5N)[C@H](O)[C@@H]3O)[C@@H](O)[C@H]2O)=C1

The same reaction in each source database:
- Rhea 42020: 11-dehydrocorticosterone + NAD(+) = pregn-4-ene-3,11,20,21-tetraone + NADH + H(+)
